Curated chemical-gene interactions, Comparative Toxicogenomics Database
Organism: Rattus norvegicus

Effects on cell and tissue processes:
- Fish Oils inhibits the reaction [[Ozone affects amino acid biosynthetic process] which results in increased abundance of the compound], in Serum (PMID 33217375)
- Olive Oil inhibits the reaction [[Ozone affects amino acid biosynthetic process] which results in increased abundance of the compound], in Serum (PMID 33217375)
- [Ozone affects amino acid biosynthetic process] which results in increased abundance of the compound, in Serum (PMID 33217375)
- [Triclosan affects branched-chain amino acid metabolic process] which results in increased abundance of the compound, in Cecum (PMID 38052405)

Compound: Amino Acids, Branched-Chain (MeSH D000597)
